SBML model, repository pmaldona/pyRN: Pathway35

Organism: Homo sapiens

Compartments: Homo sapiens, Cell, Melanosome Membrane; Homo sapiens, Cell, Cytoplasm; Homo sapiens, Cell Membrane; Homo sapiens

Species
- Hydroquinone [Homo sapiens, Cell, Melanosome Membrane]: symbol Compound1632; initial 1; HMDB HMDB0002434; KEGG C00530; PubChem 785; CHEBI:17594; cas 123-31-9
- Oxygen [Homo sapiens, Cell, Melanosome Membrane]: symbol Compound1065; initial 1; HMDB HMDB0001377; KEGG C00007; PubChem 977; CHEBI:15379; cas 7782-44-7
- Quinone [Homo sapiens, Cell, Melanosome Membrane]: symbol Compound1860; initial 1; HMDB HMDB0003364; KEGG C00472; PubChem 4650; CHEBI:16509; cas 106-51-4
- Water [Homo sapiens, Cell, Melanosome Membrane]: symbol Compound1420; initial 1; HMDB HMDB0002111; KEGG C00001; PubChem 962; CHEBI:15377; cas 7732-18-5
- Tyrosinase [Homo sapiens, Cell, Melanosome Membrane]: symbol ProteinComplex327; initial 1; UniProt P14679 TYR
- Tyrosinase [Homo sapiens, Cell, Melanosome Membrane]: symbol Protein84; initial 1; UniProt P14679 TYR
- Copper [Homo sapiens, Cell, Melanosome Membrane]: symbol Compound514; initial 1; HMDB HMDB0000657; KEGG C00070; PubChem 27099; CHEBI:29036; cas 15158-11-9
- 6,7-Dimethyl-8-(1-D-ribityl)lumazine [Homo sapiens, Cell, Cytoplasm]: symbol Compound1973; initial 1; HMDB HMDB0003826; KEGG C04332; PubChem 672; CHEBI:17601; cas 5118-16-1
- 7-Hydroxy-6-methyl-8-ribityl lumazine [Homo sapiens, Cell, Cytoplasm]: symbol Compound2109; initial 1; HMDB HMDB0004256; KEGG C05995; CHEBI:27581; cas 2184-54-5
- FAD [Homo sapiens, Cell Membrane]: symbol Compound964; initial 1; HMDB HMDB0001248; KEGG C00016; PubChem 643975; CHEBI:16238; cas 146-14-5
- Adenosine monophosphate [Homo sapiens, Cell Membrane]: symbol Compound32; initial 1; HMDB HMDB0000045; KEGG C00020; PubChem 6083; CHEBI:16027; cas 61-19-8
- Flavin Mononucleotide [Homo sapiens, Cell Membrane]: symbol Compound1170; initial 1; HMDB HMDB0001520; KEGG C00061; PubChem 643976; CHEBI:17621; cas 146-17-8
- Ectonucleotide pyrophosphatase/phosphodiesterase family member 1 [Homo sapiens, Cell Membrane]: symbol ProteinComplex320; initial 1; UniProt P22413 ENPP1
- Ectonucleotide pyrophosphatase/phosphodiesterase family member 1 [Homo sapiens, Cell Membrane]: symbol Protein114; initial 1; UniProt P22413 ENPP1
- Magnesium [Homo sapiens, Cell Membrane]: symbol Compound423; initial 1; HMDB HMDB0000547; KEGG C00305; PubChem 888; CHEBI:18420; cas 22537-22-0
- Calcium [Homo sapiens, Cell Membrane]: symbol Compound353; initial 1; HMDB HMDB0000464; KEGG C00076; PubChem 271; CHEBI:29108; cas 14127-61-8
- Adenosine triphosphate [Homo sapiens, Cell, Cytoplasm]: symbol Compound414; initial 1; HMDB HMDB0000538; KEGG C00002; PubChem 5957; CHEBI:15422; cas 56-65-5
- Pyrophosphate [Homo sapiens, Cell, Cytoplasm]: symbol Compound170; initial 1; HMDB HMDB0000250; KEGG C00013; PubChem 644102; CHEBI:18361; cas 14000-31-8
- FAD synthase [Homo sapiens, Cell, Cytoplasm]: symbol ProteinComplex328; initial 1; UniProt Q8NFF5 FLAD1
- FAD synthase [Homo sapiens, Cell, Cytoplasm]: symbol Protein2636; initial 1; UniProt Q8NFF5 FLAD1
- Riboflavin [Homo sapiens, Cell, Cytoplasm]: symbol Compound165; initial 1; HMDB HMDB0000244; KEGG C00255; PubChem 493570; CHEBI:17015; cas 83-88-5
- Phosphate [Homo sapiens, Cell, Cytoplasm]: symbol Compound1104; initial 1; HMDB HMDB0001429; KEGG C00009; PubChem 1061; CHEBI:18367; cas 14265-44-2
- Low molecular weight phosphotyrosine protein phosphatase [Homo sapiens, Cell, Cytoplasm]: symbol ProteinComplex329; initial 1; UniProt P24666 ACP1
- Low molecular weight phosphotyrosine protein phosphatase [Homo sapiens, Cell, Cytoplasm]: symbol Protein92; initial 1; UniProt P24666 ACP1
- Adenosine diphosphate [Homo sapiens, Cell, Cytoplasm]: symbol Compound1034; initial 1; HMDB HMDB0001341; KEGG C00008; PubChem 6022; CHEBI:16761; cas 58-64-0
- Riboflavin kinase [Homo sapiens, Cell, Cytoplasm]: symbol ProteinComplex330; initial 1; UniProt Q969G6 RFK
- Riboflavin kinase [Homo sapiens, Cell, Cytoplasm]: symbol Protein996; initial 1; UniProt Q969G6 RFK
- Zinc [Homo sapiens, Cell, Cytoplasm]: symbol Compound9795; initial 1; HMDB HMDB0015532; PubChem 23994; CHEBI:27363; cas 7440-66-6
- Dimethylbenzimidazole [Homo sapiens, Cell, Cytoplasm]: symbol Compound1957; initial 1; HMDB HMDB0003701; KEGG C03114; PubChem 675; CHEBI:15890; cas 582-60-5

Reactions
1. 2 Hydroquinone + Oxygen → 2 Quinone + 2 Water (biochemical reaction): 2 Hydroquinone [Homo sapiens, Cell, Melanosome Membrane] + Oxygen [Homo sapiens, Cell, Melanosome Membrane] => 2 Quinone [Homo sapiens, Cell, Melanosome Membrane] + 2 Water [Homo sapiens, Cell, Melanosome Membrane]
   enzymatic catalyst: Tyrosinase [Homo sapiens, Cell, Melanosome Membrane] (ProteinComplex327)
2. 6,7-Dimethyl-8-(1-D-ribityl)lumazine + Quinone → 7-Hydroxy-6-methyl-8-ribityl lumazine + Hydroquinone (biochemical reaction): Quinone [Homo sapiens, Cell, Melanosome Membrane] + 6,7-Dimethyl-8-(1-D-ribityl)lumazine [Homo sapiens, Cell, Cytoplasm] => 7-Hydroxy-6-methyl-8-ribityl lumazine [Homo sapiens, Cell, Cytoplasm] + Hydroquinone [Homo sapiens, Cell, Melanosome Membrane]
3. FAD + Water → Adenosine monophosphate + Flavin Mononucleotide (biochemical reaction): FAD [Homo sapiens, Cell Membrane] + Water [Homo sapiens, Cell, Melanosome Membrane] => Adenosine monophosphate [Homo sapiens, Cell Membrane] + Flavin Mononucleotide [Homo sapiens, Cell Membrane]
   enzymatic catalyst: Ectonucleotide pyrophosphatase/phosphodiesterase family member 1 [Homo sapiens, Cell Membrane] (ProteinComplex320)
4. Adenosine triphosphate + Flavin Mononucleotide → FAD + Pyrophosphate (biochemical reaction): Adenosine triphosphate [Homo sapiens, Cell, Cytoplasm] + Flavin Mononucleotide [Homo sapiens, Cell Membrane] => FAD [Homo sapiens, Cell Membrane] + Pyrophosphate [Homo sapiens, Cell, Cytoplasm]
   enzymatic catalyst: FAD synthase [Homo sapiens, Cell, Cytoplasm] (ProteinComplex328)
5. Flavin Mononucleotide + Water → Phosphate + Riboflavin (biochemical reaction): Flavin Mononucleotide [Homo sapiens, Cell Membrane] + Water [Homo sapiens, Cell, Melanosome Membrane] => Riboflavin [Homo sapiens, Cell, Cytoplasm] + Phosphate [Homo sapiens, Cell, Cytoplasm]
   enzymatic catalyst: Low molecular weight phosphotyrosine protein phosphatase [Homo sapiens, Cell, Cytoplasm] (ProteinComplex329)
6. Adenosine triphosphate + Riboflavin → Adenosine diphosphate + Flavin Mononucleotide (biochemical reaction): Adenosine triphosphate [Homo sapiens, Cell, Cytoplasm] + Riboflavin [Homo sapiens, Cell, Cytoplasm] => Adenosine diphosphate [Homo sapiens, Cell, Cytoplasm] + Flavin Mononucleotide [Homo sapiens, Cell Membrane]
   enzymatic catalyst: Riboflavin kinase [Homo sapiens, Cell, Cytoplasm] (ProteinComplex330)
7. Riboflavin → Dimethylbenzimidazole (biochemical reaction): Riboflavin [Homo sapiens, Cell, Cytoplasm] => Dimethylbenzimidazole [Homo sapiens, Cell, Cytoplasm]
8. Intestinal Microflora: (nothing) => 6,7-Dimethyl-8-(1-D-ribityl)lumazine [Homo sapiens, Cell, Cytoplasm]
9. Intestinal Microflora: (nothing) => Riboflavin [Homo sapiens, Cell, Cytoplasm]
10. Intestinal Microflora: Dimethylbenzimidazole [Homo sapiens, Cell, Cytoplasm] => (nothing)